MNXR168116: reaction in the MetaNetX namespace

Reaction: a 1,2-diacyl-sn-glycero-3-phosphoethanolamine (MNXM1108118) + N-hexadecanoylsphinganine (MNXM46082) = a 1,2-diacyl-sn-glycerol (MNXM1108364) + N-hexadecanoyl-sphinganine-1-phosphoethanolamine (MNXM147199)
Mass and charge balanced.

The same reaction in each source database:
- Rhea 42128: N-hexadecanoylsphinganine + a 1,2-diacyl-sn-glycero-3-phosphoethanolamine = N-hexadecanoyl-sphinganine-1-phosphoethanolamine + a 1,2-diacyl-sn-glycerol
